A biochemical reaction

Equation:
UMP + Orthophosphate <=> Uracil + D-Ribose 1,5-bisphosphate

Compounds:
* Orthophosphate (C00009, H3PO4)
* UMP (C00105, C9H13N2O9P)
* Uracil (C00106, C4H4N2O2)
* D-Ribose 1,5-bisphosphate (C01151, C5H12O11P2)

Substrate-product pairs:
* UMP / Uracil (RC00063)

Pathways:
* Pyrimidine metabolism (map00240)
* Metabolic pathways (map01100)
* Nucleotide metabolism (map01232)

Modules:
* Pentose bisphosphate pathway (nucleoside degradation), archaea, nucleoside/NMP => 3-PGA/glycerone phosphate (M00968)

Name of this reaction: UMP:phosphate (5-phospho-alpha-D-ribosyl)transferase
KEGG reaction R10838

Enzymes:
* AMP phosphorylase (EC 2.4.2.57)

Orthologs:
* AMP phosphorylase (deoA, K18931)

References:
* Aono R et al. Enzymatic characterization of AMP phosphorylase and ribose-1,5-bisphosphate isomerase functioning in an archaeal AMP metabolic pathway. J Bacteriol 194:6847-55 (2012) PMID:23065974
